A compound

## Properties
* Formula: C6H6O2
* Exact mass: 110.0368
* Mol weight: 110.1106

## Reactions
* S-Adenosyl-L-methionine + this compound <=> S-Adenosyl-L-homocysteine + Guaiacol (R07330, EC 2.1.1.6)

The compound described above: Catechol
KEGG compound C15571

## Comment
* Generic compound in reaction hierarchy
* Catechol (non-generic)

## Cross-references
* PubChem: 17396563
* ChEBI: 18135 33566
* PDB-CCD: CAQ[PDBj]
* NIKKAJI: J2.921A
